D-threo-3-Methylmalate
KEGG compound C06031

[Properties]
  Formula: C5H8O5
  Exact mass: 148.0372
  Mol weight: 148.11

[Reactions]
  2-Methylmaleate + H2O <=> D-threo-3-Methylmalate (R03897)

[Pathways]
  C5-Branched dibasic acid metabolism (map00660)

[Cross-references]
  PubChem: 8303
  NIKKAJI: J1.773.645K
